MNXR163815: palmitate:holo-[(hydroxy)phthioceranic acid synthase] ligase

Reaction: Peptidyl-carrier protein (MNXM162583) + octadecanoyl-AMP (MNXM169132) = AMP (MNXM728294) + Stearoyl-[(hydroxy)phthioceranic acid synthase] (MNXM743709)
Not balanced or not checked.
Compounds:
- Peptidyl-carrier protein (MNXM162583; keggC:C21097), H4S*, charge 0, SMILES [H]S[*]([H])([H])[H]
- octadecanoyl-AMP (MNXM169132; chebi:142984), C28H47N5O8P, charge -1, SMILES CCCCCCCCCCCCCCCCCC(=O)OP(=O)([O-])OC[C@H]1O[C@@H](N2C=NC3=C2N=CN=C3N)[C@H](O)[C@@H]1O
- AMP (MNXM728294; chebi:456215), C10H12N5O7P, charge -2, SMILES NC1=NC=NC2=C1N=CN2[C@@H]1O[C@H](COP(=O)([O-])[O-])[C@@H](O)[C@H]1O
- Stearoyl-[(hydroxy)phthioceranic acid synthase] (MNXM743709; keggC:C22134), C34H63N4O10PS*2, charge 0, SMILES [*]NC(=O)[C@H](CCOP(=O)(O)OCC(C)(C)[C@@H](O)C(=O)NCCC(=O)NCCSC(=O)CCCCCCCCCCCCCCCCC)NC([*])=O
EC numbers: 6.2.1.57 (long-chain fatty acid adenylase/transferase FadD23)

The same reaction in each source database:
- KEGG R12394 (palmitate:holo-[(hydroxy)phthioceranic acid synthase] ligase): (Stearoyl)adenylate + Peptidyl-carrier protein <=> AMP + Stearoyl-[(hydroxy)phthioceranic acid synthase]
